Chlorophyll biosynthesis in Cereibacter sphaeroides (strain ATCC 17029 / ATH 2.4.9) (Rhodobacter sphaeroides)

Class: Porphyrin-containing compound metabolism

Member: Isopentenyl-diphosphate Delta-isomerase, gene idi (Rsph17029_1919), UniProt A3PL07, EC 5.3.3.2
  isopentenyl diphosphate = dimethylallyl diphosphate [RHEA:23284]
  Cofactors: Mg(2+), Mn(2+)
  Location: Cytoplasm
  Function: Catalyzes the 1,3-allylic rearrangement of the homoallylic substrate isopentenyl (IPP) to its highly electrophilic allylic isomer, dimethylallyl diphosphate (DMAPP).
  Evidence for the pathway: by sequence model
